Model depicting PI3K signaling
A specific role for phosphoinositide 3-kinase and AKT in osteoblasts?. Imelda M. McGonnell, et al. Front Endocrinol (Lausanne). 2012;3:88. PMC3400941, F1

A model depicting PI3K signaling. Binding of the receptor tyrosine kinase ligand activates receptor auto-phosphorylation, leading to recruitment of substrate proteins such as IRS-1. This leads to recruitment of the regulatory (p85) and catalytic (p110) subunits of class 1a PI3K. PI3K phosphorylation of PIP2 to PIP3 allows PIP3 to act as a secondary messenger within the inner surface of the cell membrane. AKT and PDK1 bind to PIP3, and PDK1 and mTOR/Rictor activate AKT via phosphorylation. Active AKT is then able to promote cell survival, growth, and proliferation by phosphorylation of key substrates. Also shown is the alternative Ras pathway which can also be stimulated by receptor tyrosine kinases to activate MAPKs.

Automatic matches of the figure's words to Homo sapiens gene names (unchecked): IRS1, PDK1, PTEN, MTOR, BAD
